Pentose and glucuronate interconversions in Thermotoga sp. RQ7
Subsystem of Gautam2020-Metabolic network of Thermotoga sp. Strain RQ7 (BioModels BIOMD0000001092), a genome-scale metabolic model of Thermotoga sp. RQ7. It holds 10 reactions and 12 genes.
The model assigns no subsystems; reactions are grouped by the KEGG pathway of their KEGG reaction, so a group may be only a fragment of its pathway.

1. Ribulose 5-phosphate 3-epimerase (RPE), EC 5.1.3.1
   D Ribulose5 phosphate ⇌ D Xylulose5 phosphate  (cytosol)
   Genes: TRQ7_RS05870

2. L-ribulose-phosphate 4-epimerase (RBP4E), EC 5.1.3.4
   L-Ribulose 5-phosphate ⇌ D Xylulose5 phosphate  (cytosol)
   Genes: TRQ7_RS03350

3. UTP-glucose-1-phosphate uridylyltransferase (irreversible)/glucose-1-phosphate thymidylyltransferase (GALUi), EC 2.7.7.9, 2.7.7.64
   D-Glucose 1-phosphate + H + UTP ⇌ Diphosphate + UDPglucose  (cytosol)
   Genes: TRQ7_RS00325

4. UDPglucose 6-dehydrogenase (UDPGD), EC 1.1.1.22
   H2O + 2 NAD + UDPglucose → 3 H + 2 NADH; Nicotinamide adenine dinucleotide - reduced + UDP-D-glucuronate  (cytosol)
   Genes: TRQ7_RS01575

5. Mannonate oxidoreductase (MANAO), EC 1.1.1.57
   D-Mannonate + NAD ⇌ D-Fructuronate + H + NADH; Nicotinamide adenine dinucleotide - reduced  (cytosol)
   Genes: TRQ7_RS04565

6. Glucuronate isomerase (D-glucuronate) (GUI1), EC 5.3.1.12
   D-Glucuronate ⇌ D-Fructuronate  (cytosol)
   Genes: TRQ7_RS04585

7. D-mannonate hydrolyase (MNNH), EC 4.2.1.8
   D-Mannonate ⇌ 2-Dehydro-3-deoxy-D-gluconate + H2O  (cytosol)
   Genes: TRQ7_RS04560

8. Xylose isomerase (XYLI1), EC 5.3.1.5
   D-Xylose ⇌ D-Xylulose  (cytosol)
   Genes: TRQ7_RS00700 or TRQ7_RS02695 or TRQ7_RS04950

9. Xylulokinase (XYLK), EC 2.7.1.17
   ATP + D-Xylulose → ADP + H + D Xylulose5 phosphate  (cytosol)
   Genes: TRQ7_RS04325

10. L-ribulokinase (L-ribulose) (RBK_L1), EC 2.7.1.16
   ATP + L-Ribulose ⇌ ADP + H + L-Ribulose 5-phosphate  (cytosol)
   Genes: TRQ7_RS03345

Genes: TRQ7_RS05870, TRQ7_RS00325, TRQ7_RS04560, TRQ7_RS04565, TRQ7_RS04585, TRQ7_RS01575, TRQ7_RS03350, TRQ7_RS00700, TRQ7_RS02695, TRQ7_RS04950, TRQ7_RS04325, TRQ7_RS03345